Automatic matches of the figure's words to Homo sapiens gene names (unchecked): GAK, F2, CTTN, AAK1, DAB2, THY1, VASP, RAC1, CYBA, FER, PXN, MME, CRK, CTNNB1
Automatic matches of the figure's words to Mus musculus gene names (unchecked): Gak, F2, Cttn, Aak1, Dab2, Thy1, Vasp, Rac1, Cyba, Fer, Pxn, Mme, Crk, Myl6, Ctnnb1, Ctnnd1, H20

Caption: A) Clathrin-mediated endocytosis signaling pathway; Low density lipid (LDL); Cortactin (CTTN). B) Leukocyte extravasation signaling pathway; Matrix metalloprotease (MMP); Cortactin (CTTN). C) Proline biosynthesis pathway; glutamate 5-kinase; glutamate-5semialdehyde dehydrogenase.
Paper: Gestational Binge Alcohol-Induced Alterations in Maternal Uterine Artery Transcriptome. Marcus R. Orzabal, et al. Reprod Toxicol. ;87:42-49. PMC6628922, F5
Pathway figure: Gestational Binge Alcohol-Induced Alterations in Maternal Uterine Artery Transcriptome
